# WHSC1 (nuclear receptor binding SET domain protein 2)

Organism: Homo sapiens
Source: TRRUST v2
Content: regulatory links found by sentence-based text mining and checked by hand

Targets, direction not stated (2):
- AR (androgen receptor): PMID 19481544
- ID1 (inhibitor of DNA binding 1): PMID 16115125
